An enzyme class
Reactions measured:
- 2-Deoxy-D-ribose 5-phosphate <-> D-Glyceraldehyde 3-phosphate + Acetaldehyde
- Glyceraldehyde 3-phosphate + Propanal <-> 2-Methyl-2-deoxypentose 5-phosphate
- D-Glyceraldehyde 3-phosphate + Propanal <-> 2-Methyl-2-deoxypentose 5-phosphate
- Propanal + L-Glyceraldehyde 3-phosphate <-> 2-Methyl-2-deoxypentose 5-phosphate
- 2-Deoxy-D-ribose <-> Acetaldehyde + D-Glyceraldehyde

EC 4.1.2.4, deoxyribose-phosphate aldolase (SABIO-RK enzyme)
Other names: 2-deoxy-D-ribose-5-phosphate acetaldehyde-lyase (D-glyceraldehyde-3-phosphate-forming); phosphodeoxyriboaldolase; deoxyriboaldolase; deoxyribose-5-phosphate aldolase; 2-deoxyribose-5-phosphate aldolase; 2-deoxy-D-ribose-5-phosphate acetaldehyde-lyase
Class: Lyases > Carbon-carbon lyases > Aldehyde-lyases